NAP1 (SGD:S000001756)
GO-CAM causal activity model. Organism: Saccharomyces cerevisiae S288C.

Annotated activities:
- NAP1 has H2A-H2B histone complex chaperone activity [direct assay: PMID 23973327]
- NAP1 has H3-H4 histone complex chaperone activity [direct assay: PMID 21329878]
- NAP1 has cyclin binding; input CLB2 [physical interaction: PMID 7622566]
- NAP1 has enzyme activator activity [direct assay: PMID 22308335]
- NAP1 has histone binding [direct assay: PMID 17289584, PMID 21348863]
- NAP1 acts in NLS-bearing protein import into nucleus [mutant phenotype: PMID 12456659]
- NAP1 acts in nucleosome disassembly [direct assay: PMID 16492771]
- NAP1 acts in nucleosome assembly [direct assay: PMID 1400414, PMID 2016313]
- NAP1 acts in protein localization to cell division site after cytokinesis (input NIS1) [mutant phenotype: PMID 25416945]
- NAP1 acts in budding cell bud growth [mutant phenotype: PMID 13680156]
- NAP1 acts in positive regulation of microtubule polymerization [mutant phenotype: PMID 7622567]
- NAP1 acts in ribosomal small subunit biogenesis (input RPS6A) [genetic interaction: PMID 31062022]
- NAP1 acts in positive regulation of transcription elongation by RNA polymerase II [direct assay: PMID 22308335]
- NAP1 has protein folding chaperone; part of ribosome assembly; primary input RPS6A [physical interaction: PMID 31062022]
Other statements:
- NAP1 (located in cell division site) [direct assay: PMID 25416945]
- NAP1 (located in cellular bud neck septin collar) [direct assay: PMID 30341817]
- NAP1 (located in cytoplasm) [direct assay: PMID 30341817]
- NAP1 (located in cytoplasm) [direct assay: PMID 7622566]